Pathway: dUMP biosynthesis
Organism: Afipia carboxidovorans (strain ATCC 49405 / DSM 1227 / KCTC 32145 / OM5) (Oligotropha carboxidovorans)

Class: Pyrimidine metabolism

Sub-pathway: dUMP from dCTP (dUTP route)
Step 2 of 2: Deoxyuridine 5'-triphosphate nucleotidohydrolase, gene dut (OCAR_4488), UniProt B6JCQ3, EC 3.6.1.23
  dUTP + H2O = dUMP + diphosphate + H(+) [RHEA:10248]
  Cofactors: Mg(2+)
  Evidence for the pathway: by sequence model
